# AT5G28040 regulon

Organism: Arabidopsis thaliana
Source: AGRIS AtRegNet

Targets (1):
- AT4G28370, RING/U-box superfamily protein: direct, Taylor-Teeples et al. 2014, PMID 25533953

Regulator gene: DNA-binding storekeeper protein-related transcriptional regulator
